Pathway figure: Therapeutic strategies of targeting lipid rafts in CRC
Paper: Regulatory Mechanisms of Lipid Rafts in Remodeling the Tumor Immune Microenvironment of Colorectal Cancer and Targeted Therapeutic Strategies. Zhihong Cheng, et al. Biomolecules. 2025 Dec;15(12). PMC12730349, F4

Caption: Therapeutic strategies of targeting lipid rafts in CRC. Figure legend: Gut microbiota-derived SCFAs and statins modulate cholesterol biosynthesis via the HMG-CoA pathway, while MβCD depletes membrane cholesterol, all of which impact tumor cell lipid raft structures. LNPs can be designed to selectively target raft-enriched molecules and modulate raft-dependent signaling. Notably, lipid rafts vary in abundance, distribution, and protein composition across CMS subtypes of CRC, highlighting the need for personalized raft-targeting strategies
